# IGF2
Organism: Homo sapiens

Complexes listed under this subunit:
- IGF2-IGFBP2 complex: IGF2, IGFBP2 [CORUM, hu.MAP3; PMID 24604839]